Receptor: A0A0R4J115
Organism: Mus musculus

Ligands in cell-cell communication lists:
Rbp4 (Retinol-binding protein 4): listed by OmniPath ligrecextra; PMID 23959802